Proposed model illustrating autophagy-mediated cholesterol trafficking and its role in the regulation of steroid production
Autophagy regulates steroid production by mediating cholesterol trafficking in endocrine cells. Michael J. Texada, et al. Autophagy. 2019;15(8):1478-1480. PMC6613879, Figure 1

A proposed model illustrating autophagy-mediated cholesterol trafficking and its role in the regulation of steroid production. In the endocrine cells of the Drosophila prothoracic gland, nutritional signaling regulates steroidogenesis by controlling autophagy-dependent mobilization of lipid droplet (LD)-stored cholesterol into the steroid-biosynthetic pathway. Atg8a/LC3-positive (autophagic) vesicles sequester and traffic the steroid hormone precursor cholesterol for delivery to the steroid biosynthetic pathway. Atg8/LC3-mediated trafficking interacts with late endosomes and lysosomes by fusion, forming amphisomes (vesicles that are positive for Atg8a/LC3 as well as Rab7, a late endosomal marker), and autolysosomes (vesicles that are positive for Atg8a/LC3 as well as a lysosomal-associated membrane protein, Lamp, a lysosomal marker). This autophagy-mediated cholesterol trafficking mechanism is controlled by nutrient-dependent (insulin signaling) activation of the wts/Warts tumor-suppressor pathway, through regulation of the microRNA ban/bantam, by its downstream effector yki/Yorkie. This process is regulated by ban through its modulatory effects on Tor and ecdysone receptor (EcR) signaling, both of which control autophagy-mediated mobilization and trafficking of LD-cholesterol.

Text mining of the figure suggests these Homo sapiens genes: HDAC8, RORC, GABARAP, MAP1LC3A, RAB5A, RAB7A
